Complex: PAR cell polarity complex, PARD6G-PRKCZ variant
Organism: Homo sapiens
Complex Portal accession: CPX-6195
Also called: PAR6-PAR3-aPKC complex; apical polarity complex

Conserved serine/threonine kinase complex that localises at tight junctions where it is required for the establishment of a cell polarity axis during the cell division cycle of epithelial cells.

Properties: Two PAR3 genes (PARD3A-B), three PAR6 (PARD6A,B,G) and two aPKC/PRKC (PRKCI and PRKCZ) genes have been identified in humans. Every PAR6 and PRKC can function as part of the PAR polarity complex, while PARD3B does not seem to interact with aPKC/PRKCs.

Gene Ontology: tight junction (GO:0070160); PAR polarity complex (GO:0120157); protein serine/threonine kinase activity (GO:0004674); establishment or maintenance of epithelial cell apical/basal polarity (GO:0045197)

Components:
PRKCZ (Protein kinase C zeta type, UniProt Q05513)
PARD3 (Partitioning defective 3 homolog, UniProt Q8TEW0)
PARD6G (Partitioning defective 6 homolog gamma, UniProt Q9BYG4)

EC: 2.7.11.13
Rhea reactions: RHEA:17989, RHEA:46608
Reactome: R-HSA-419976, R-HSA-419984
Evidence: biological system reconstruction evidence based on paralogy evidence used in manual assertion (ECO:0005546)
References: PMID 18005931